Protoporphyrin-IX biosynthesis in Chelativorans sp. (strain BNC1)

Class: Porphyrin-containing compound metabolism

Sub-pathway: coproporphyrinogen-III from 5-aminolevulinate
Step 4 of 4: Uroporphyrinogen decarboxylase, gene hemE (Meso_3476), UniProt Q11CM8, EC 4.1.1.37
  uroporphyrinogen III + 4 H(+) = coproporphyrinogen III + 4 CO2 [RHEA:19865]
  Location: Cytoplasm
  Evidence for the pathway: by sequence model

Sub-pathway: protoporphyrinogen-IX from coproporphyrinogen-III (O2 route)
Step 1 of 1: Oxygen-dependent coproporphyrinogen-III oxidase, gene hemF (Meso_2169), UniProt Q11GB4, EC 1.3.3.3
  coproporphyrinogen III + O2 + 2 H(+) = protoporphyrinogen IX + 2 CO2 + 2 H2O [RHEA:18257]
  Cofactors: a divalent metal cation
  Location: Cytoplasm
  Function: Involved in the heme biosynthesis. Catalyzes the aerobic oxidative decarboxylation of propionate groups of rings A and B of coproporphyrinogen-III to yield the vinyl groups in protoporphyrinogen-IX.
  Evidence for the pathway: by sequence model
